1-Naphthol (cpd08524) in ModelSEED biochemistry

formula C10H8O, charge 0, mass 144.0; SMILES Oc1cccc2ccccc12; InChIKey KJCVRFUGPWSIIH-UHFFFAOYSA-N

Synonyms: alpha-Naphthol; alpha-hydroxynaphthalene; alpha-naphthol

KEGG C11714; MetaCyc NAPHTHOL

Formed in:
- (1R,2S)-Naphthalene epoxide => 1-Naphthol (rxn04816)
- (1S,2R)-Naphthalene epoxide => 1-Naphthol (rxn04817)
- H2O + H+ + Carbaryl => CO2 + Methanamine + 1-Naphthol (rxn57199)
- NADH + O2 + H+ + Naphthalene => H2O + NAD + 1-Naphthol (rxn58379)
Consumed in:
- 1-Naphthol => Naphthalene-1,4-diol (rxn04825)
- 1-Naphthol + UDP-GLUCOSE => UDP + H+ + 1-naphthol glucoside (rxn23114, EC 2.4.1.35)
- H2O + 1-Naphthol => 2 H+ + Naphthalene-1,4-diol (rxn33128)
- UDP-glucose + 1-Naphthol => UDP + H+ + 1-naphthol glucoside (rxn37169, EC 2.4.1.35)
- O2 + H+ + 1-Naphthol + NADH-P-OR-NOP <=> H2O + 1,2-Naphthalenediol + NAD-P-OR-NOP (rxn59107)